Organism: Escherichia coli O157:H7

Member: Anhydro-N-acetylmuramic acid kinase, gene anmK (Z2654), UniProt Q8X644, EC 2.7.1.170
  1,6-anhydro-N-acetyl-beta-muramate + ATP + H2O = N-acetyl-D-muramate 6-phosphate + ADP + H(+) [RHEA:24952]
  Function: Catalyzes the specific phosphorylation of 1,6-anhydro-N-acetylmuramic acid (anhMurNAc) with the simultaneous cleavage of the 1,6-anhydro ring, generating MurNAc-6-P. Is required for the utilization of anhMurNAc either imported from the medium or derived from its own cell wall murein, and thus plays a role in cell wall recycling.
  Evidence for the pathway: by sequence model
Member: Murein tetrapeptide carboxypeptidase, gene ldcA (Z1955), UniProt Q8XDJ8, EC 3.4.17.13
  N-acetyl-D-glucosaminyl-N-acetylmuramoyl-L-alanyl-meso-2,6-diaminoheptanedioyl-D-alanine + H2O = N-acetyl-D-glucosaminyl-N-acetylmuramoyl-L-alanyl-meso-2,6-diaminoheptanedioate + D-alanine [RHEA:48688]
  Location: Cytoplasm
Member: N-acetylmuramic acid 6-phosphate etherase, gene murQ (Z3693), UniProt Q8XBJ2, EC 4.2.1.126
  N-acetyl-D-muramate 6-phosphate + H2O = N-acetyl-D-glucosamine 6-phosphate + (R)-lactate [RHEA:26410]
  Function: Specifically catalyzes the cleavage of the D-lactyl ether substituent of MurNAc 6-phosphate, producing GlcNAc 6-phosphate and D-lactate. Together with AnmK, is also required for the utilization of anhydro-N-acetylmuramic acid (anhMurNAc) either imported from the medium or derived from its own cell wall murein, and thus plays a role in cell wall recycling.
  Evidence for the pathway: by sequence model
Member: N-acetyl-D-glucosamine kinase, gene nagK (Z1760), UniProt Q8X8E1, EC 2.7.1.59
  N-acetyl-D-glucosamine + ATP = N-acetyl-D-glucosamine 6-phosphate + ADP + H(+) [RHEA:17417]
  Function: Catalyzes the phosphorylation of N-acetyl-D-glucosamine (GlcNAc) derived from cell-wall degradation, yielding GlcNAc-6-P.
  Evidence for the pathway: by sequence model
Member: Beta-hexosaminidase, gene nagZ (Z1746), UniProt P58067, EC 3.2.1.52
  Hydrolysis of terminal non-reducing N-acetyl-D-hexosamine residues in N-acetyl-beta-D-hexosaminides.
  Location: Cytoplasm
  Evidence for the pathway: by sequence model

Pathway: peptidoglycan recycling (cell wall biogenesis) in Escherichia coli O157:H7.
